Organism: Homo sapiens

Complexes listed under this subunit:
- RES complex: [this subunit], BUD13, RBMX2 [Compleat, ComplexPortal; PMID 29360106, 14755292, 39068178, 15565172]

Subunit: SNIP1